muconaldehyde
Rattus norvegicus, Comparative Toxicogenomics Database, MeSH C034476

Muconaldehyde results in increased phosphorylation of protein:
- Gja1, Mapk1, Mapk3 (PMID 15690152)

Muconaldehyde results in decreased expression of protein:
- Gja1 (PMID 19932693)

Muconaldehyde results in increased degradation of protein:
- Gja1 (PMID 15690152)

Interactions in context:
- 2-(2-amino-3-methoxyphenyl)-4H-1-benzopyran-4-one inhibits the reaction [muconaldehyde results in increased phosphorylation of GJA1 protein] (PMID 15690152)
- 2-(2-amino-3-methoxyphenyl)-4H-1-benzopyran-4-one inhibits the reaction [muconaldehyde results in increased phosphorylation of MAPK1 protein] (PMID 15690152)
- bisindolylmaleimide I promotes the reaction [muconaldehyde results in increased phosphorylation of MAPK1 protein] (PMID 15690152)
- 2-(2-amino-3-methoxyphenyl)-4H-1-benzopyran-4-one inhibits the reaction [muconaldehyde results in increased phosphorylation of MAPK3 protein] (PMID 15690152)
- bisindolylmaleimide I promotes the reaction [muconaldehyde results in increased phosphorylation of MAPK3 protein] (PMID 15690152)
